Pathway figure: Representation of the plasma membrane Ca2+-ATPase signalling complex in the heart
Paper: Role of Na/Ca exchange and the plasma membrane Ca2+-ATPase in cell function. Conference on Na/Ca Exchange. Denis Noble, et al. EMBO Rep. 2007 Mar;8(3):228-232. PMC1808037, F3

Caption: Representation of the plasma membrane Ca2+-ATPase signalling complex in the heart. Plasma membrane Ca2+-ATPase (PMCA) is located in invaginations of the plasma membrane (caveolae) and is tethered to the dystrophin complex through syntrophin; downstream effectors are regulated by the pump, notably neuronal nitric oxide synthase (nNOS), nitric oxide (NO) and the Ras pathway. Rassf1, Ras-associated factor 1.
